Organism: Homo sapiens

Components:
- CCNL1 (Cyclin-L1, UniProt Q9UK58)
- CDK11A (Cyclin-dependent kinase 11A, UniProt Q9UQ88-10)

EC: 2.7.11.22
Evidence: physical interaction evidence used in manual assertion (ECO:0000353); intact:EBI-11580614

Complex: Cyclin L1-CDK11A(p58) complex
Complex Portal accession: CPX-344

Cyclin-dependent protein kinase complex. Appears to be involved in early events in the establishment of the centromere protection machinery and is required for centrosome maturation and centriole duplication, including sister chromatid cohesion. Also plays a role in apoptosis, apparently by phosphorylating and down-regulating members of the BCL-2 family of proteins. The p58 isoform of CDK11A is expressed during G2 and M phases, upon activation of an internal ribosome entry site present in the CDK11 mRNA.

Properties: CDKs have a two-lobed structure. The amino-terminal lobe contains beta-sheets, the carboxy-terminal lobe is rich in alpha-helices, and the active site is sandwiched in-between. In the cyclin-free, monomeric form the CDK catalytic cleft is closed by a region known as the T-loop, preventing enzymatic activity. Cyclin binding leads to a conformational change, enabling activation of catalytic activity.

Gene Ontology: cyclin-dependent protein serine/threonine kinase activity (GO:0004693); regulation of apoptotic process (GO:0042981); cyclin-dependent protein kinase holoenzyme complex (GO:0000307); regulation of centrosome cycle (GO:0046605); regulation of cell cycle (GO:0051726); protein kinase activity (GO:0004672)